Organism: Rattus norvegicus
Source: CORUM 5.0

Subunits:
Pard3
Prkci
Tiam2

Complex: PAR-3-aPKC-Tiam2 complex